Reaction: NAD+ + allo-Threonine <-> NADH + H+ + D-2-Amino-3-oxobutanoate (SABIO-RK)
MetaNetX Reaction: MNXR133301

Escherichia coli: L-threonine 3-dehydrogenase (EC 1.1.1.103), tdh (P07913). Source: L-threonine dehydrogenase. Purification and properties of the homogeneous enzyme from Escherichia coli K-12 (PMID 6780553).
  - NAD+ + allo-Threonine => NADH + D-2-Amino-3-oxobutanoate + H+; concentration(allo-Threonine) 0.125 M, Vmax 0.0009025 mol s^-1 g^-1, concentration(NAD+) 0.005 M